Reaction: 1,2-Diacyl-sn-glycerol(14:0/20:5(5Z,8Z,11Z,14Z,17Z)) + Phosphatidylethanolamine(16:1(9Z)/18:3(6Z,9Z,12Z)) = Triacylglycerol (14:0/20:5(5Z,8Z,11Z,14Z,17Z)/18:3(6Z,9Z,12Z)) + a 1-acyl-sn-glycero-3-phosphoethanolamine (n-C16:1)
Not balanced or not checked.
Compounds:
- 1,2-Diacyl-sn-glycerol(14:0/20:5(5Z,8Z,11Z,14Z,17Z)) (MNXM1091508; biggM:12dgr140205n3)
- Phosphatidylethanolamine(16:1(9Z)/18:3(6Z,9Z,12Z)) (MNXM1093861; biggM:pe1619Z183n6)
- Triacylglycerol (14:0/20:5(5Z,8Z,11Z,14Z,17Z)/18:3(6Z,9Z,12Z)) (MNXM1094167; biggM:tag140205n3183n6)
- a 1-acyl-sn-glycero-3-phosphoethanolamine (n-C16:1) (MNXM6601; metacycM:CPD0-2151), C21H42NO7P, charge 0, SMILES CCCCCCCCC=CCCCCCC(=O)OC[C@@H](O)COP(=O)([O-])OCC[NH3+]

The same reaction in each source database:
- BiGG: 1-Acyl-sn-glycero-3-phosphoethanolamine (n-C16:1) + Triacylglycerol (14:0/20:5(5Z,8Z,11Z,14Z,17Z)/18:3(6Z,9Z,12Z)) = 1,2-Diacyl-sn-glycerol(14:0/20:5(5Z,8Z,11Z,14Z,17Z)) + Phosphatidylethanolamine(16:1(9Z)/18:3(6Z,9Z,12Z))

Names: Phospholipid: diacylglycerol acyltransferase (14:0/20:5(5Z,8Z,11Z,14Z,17Z)/18:3(6Z,9Z,12Z))

Source identifiers: BiGG PLDAGAT_MYRS_EPA_GLNA_PE_11_c
MetaNetX MNXR161653
